A human gene variant entry

Variations:
- mutations; OmimVar: 606478

Networks:
- Telomere length regulation (nt06510)

Diseases:
- Cerebroretinal microangiopathy with calcifications and cysts (H02251)
- Pulmonary fibrosis and/or bone marrow failure, telomere-related (H02569)
- Tumor predisposition syndrome (H02624)

The variant described above: POT1 mutation
KEGG variant 25913v1, Homo sapiens
Type: Loss of function
Gene: POT1  protection of telomeres 1

References:
- Robles-Espinoza CD et al. POT1 loss-of-function variants predispose to familial melanoma. Nat Genet 46:478-481 (2014) doi:10.1038/ng.2947
